# References for The Nitrogen Fixation Complex, FixABCX (FixABCX) Family (TC 3.D.12)

Edgren, T. and S. Nordlund. (2004). The fixABCX genes in Rhodospirillum rubrum encode a putative membrane complex participating in electron transfer to nitrogenase. J. Bacteriol. 186: 2052-2060.